Pathway figure: Proposed pathways for lignin modification and catabolism of lignin-derived aromatics
Paper: The oleaginous yeast Cutaneotrichosporon oleaginosum modifies corn stover alkali lignin. Austin Gluth, et al. Sci Rep. 2026;16(NA). PMC12891635, F6

Caption: Proposed pathways for lignin modification and catabolism of lignin-derived aromatics. According to our NMR results, extensive homology searches, and literature review, pathways are only shown for H- and G-lignin-derived aromatics. Additional details regarding ROS-mediated mechanisms for lignin modification are provided in the SI Appendix, Fig. S4. The predicted pathways for G-lignin derivatives are discussed in SI Appendix, Supporting Text. JGI protein IDs are included within boxes that are colored according to the average FC for lignin vs. glucose. Note that boldface green lettering corresponds to proteins only observed in the lignin condition. Boldface blue lettering corresponds to proteins that were observed, but for which no differential expression analysis could be conducted due to missing intensity values. Boldface purple lettering corresponds to IDs for which raw intensity values were used in DEP differential expression analysis due to missing LFQ intensity values. Question marks and dotted arrows represent uncertain annotations. The numbers in circles designate the following putative enzyme annotations: 1. Laccases, 2. Peroxidases, 3. Phenol 2-monooxygenase, 4. Catechol 1,2-dioxygenase, 5. Muconate cycloisomerase, 6. Muconolactone isomerase, 7. β-ketoadipate enol-lactone hydrolase, 8. β-ketoadipate-succinyl-CoA transferase, 9. β-ketoadipyl-CoA thiolase, 10. Benzoate 4-monooxygenase (Cytochrome P450), 11. p-Coumarate-CoA ligase, 12. Cinnamoyl-CoA hydratase/dehydrogenase (first arrow = IDs on the left) and 3-ketoacyl CoA thiolase (second arrow = IDs on the right), 13. Thioesterase, 14. Hydroxylase, 15. Protocatechuate 3,4-dioxygenase, 16. β-carboxymuconate lactonizing enzyme, 17. γ-carboxymuconolactone decarboxylase, 18. Monooxygenase/decarboxylase, 19. Hydroxyquinol 1,2-dioxygenase, 20. Maleylacetate reductase, 21. Cinnamoyl-CoA reductase, 22. Aldehyde dehydrogenase/cytochrome P450 (see IDs below coniferyl aldehyde structure), 23. Feruloyl-CoA synthetase, 24. Cinnamoyl-CoA hydratase/dehydrogenase (first arrow = IDs on the left) and 3-ketoacyl CoA thiolase (second arrow = IDs on the right), 25. Thioesterase, 26. Vanillin dehydrogenase, 27. Vanillyl alcohol oxidase, 28. Vanillate hydroxylase, 29. O-demethylase, 30. (Di)methoxyhydroquinone 1,2-dioxygenase, 31. p-Hydroxybenzoate decarboxylase, 32. GMC oxidoreductase, 33. Gluconate kinase
